Organism: Homo sapiens
Source: DisGeNet, disease

Members (3):
KCNJ1, MAGED2, SLC12A1

Category: Bartter syndrome, antenatal type 1